Reaction: NADH + a menaquinone = a menaquinol + NAD(+)
Not balanced or not checked.
Compounds:
- NADH (MNXM10; chebi:57945), C21H27N7O14P2, charge -2, SMILES NC(=O)C1=CN([C@@H]2O[C@H](COP(=O)([O-])OP(=O)([O-])OC[C@H]3O[C@@H](N4C=NC5=C4N=CN=C5N)[C@H](O)[C@@H]3O)[C@@H](O)[C@H]2O)C=CC1
- a menaquinone (MNXM732747; metacycM:Menaquinones), C16H15O2*, charge 0, SMILES [*]C/C(C)=C/CC1=C(C)C(=O)C2=CC=CC=C2C1=O
- a menaquinol (MNXM736185; metacycM:Menaquinols), C16H17O2*, charge 0, SMILES [*]C/C(C)=C/CC1=C(C)C(O)=C2C=CC=CC2=C1O
- NAD(+) (MNXM8; chebi:57540), C21H26N7O14P2, charge -1, SMILES NC(=O)C1=CC=C[N+]([C@@H]2O[C@H](COP(=O)([O-])OP(=O)([O-])OC[C@H]3O[C@@H](N4C=NC5=C4N=CN=C5N)[C@H](O)[C@@H]3O)[C@@H](O)[C@H]2O)=C1

The same reaction in each source database:
- MetaCyc: a menaquinone + NADH + H+ => a menaquinol + NAD+
- ModelSEED: NADH + H+ + Menaquinones = NAD + Menaquinols

Names: RXN0-5388.c; RXN0-5388.p; NADH:ubiquinone reductase (non-electrogenic)
EC numbers: 1.6.5.-; 1.6.5.9 (NADH:ubiquinone reductase (non-electrogenic))
Source identifiers: MetaCyc RXN0-7123, ModelSEED rxn26317, ModelSEED rxn26318
MetaNetX MNXR144144
